RAP2B: pathway-derived functional interactions
Reactome functional interaction network. Organism: Homo sapiens.

- RAP2B acts on [activation] PLCE1.
- RAP2B is acted on by [catalysis] BCAR1, CRKL, RAPGEF1.